Organism: Bacteroides ovatus ATCC 8483
Source: RegPrecise 3
Regulator type: Transcription factor
Size: 1 genes in 1 operons
Method: comparative genomics reconstruction; positions are relative to the first gene's start codon

Regulated operons:
- BACOVA_03037. Site: ATCTGTACC-(21)-ATCTGTTCT at -100 (score 7.9). Genes: BACOVA_03037: hypothetical protein.

Regulon: BACOVA_03038 regulon
Regulator family: GntR/MocR
Regulator locus tag: BACOVA_03038
Regulog: BACOVA_03038 - Bacteroidaceae
